MNXR132924: alcohol dehydrogenase

Reaction: H(+) + NADPH + glyceraldehyde = NADP(+) + glycerol
Mass and charge balanced.
Compounds:
- H(+) (MNXM1; mnx:PROTON), H, charge 1, SMILES [H+]
- NADPH (MNXM738702; chebi:57783), C21H26N7O17P3, charge -4, SMILES NC(=O)C1=CN([C@@H]2O[C@H](COP(=O)([O-])OP(=O)([O-])OC[C@H]3O[C@@H](N4C=NC5=C4N=CN=C5N)[C@H](OP(=O)([O-])[O-])[C@@H]3O)[C@@H](O)[C@H]2O)C=CC1
- glyceraldehyde (MNXM8672; chebi:5445), C3H6O3, charge 0, SMILES O=CC(O)CO
- NADP(+) (MNXM5; chebi:58349), C21H25N7O17P3, charge -3, SMILES NC(=O)C1=CC=C[N+]([C@@H]2O[C@H](COP(=O)([O-])OP(=O)([O-])OC[C@H]3O[C@@H](N4C=NC5=C4N=CN=C5N)[C@H](OP(=O)([O-])[O-])[C@@H]3O)[C@@H](O)[C@H]2O)=C1
- glycerol (MNXM89612; chebi:17754), C3H8O3, charge 0, SMILES OCC(O)CO
EC numbers: 1.1.1; 1.1.1.1 (alcohol dehydrogenase); 1.1.1.10 (L-xylulose reductase); 1.1.1.184 (carbonyl reductase (NADPH)); 1.1.1.188 (prostaglandin-F synthase); 1.1.1.19 (glucuronate reductase); 1.1.1.2 (alcohol dehydrogenase (NADP(+))); 1.1.1.21 (aldose reductase); 1.1.1.365 (D-galacturonate reductase)

The same reaction in each source database:
- SABIO-RK 6749: H+ + NADPH + Glyceraldehyde = NADP+ + Glycerol
